Organism: Streptococcus pneumoniae (strain JJA)

Sub-pathway: glycine from L-serine
Step 1 of 1: Serine hydroxymethyltransferase, gene glyA (SPJ_0963), UniProt C1CE16, EC 2.1.2.1
  (6R)-5,10-methylene-5,6,7,8-tetrahydrofolate + glycine + H2O = (6S)-5,6,7,8-tetrahydrofolate + L-serine [RHEA:15481]
  Cofactors: pyridoxal 5'-phosphate
  Location: Cytoplasm
  Function: Catalyzes the reversible interconversion of serine and glycine with tetrahydrofolate (THF) serving as the one-carbon carrier. This reaction serves as the major source of one-carbon groups required for the biosynthesis of purines, thymidylate, methionine, and other important biomolecules. Also exhibits THF-independent aldolase activity toward beta-hydroxyamino acids, producing glycine and aldehydes, via a retro-aldol mechanism.
  Evidence for the pathway: by sequence model

Pathway: glycine biosynthesis (amino-acid biosynthesis) in Streptococcus pneumoniae (strain JJA).
